HACL1
Organism: Homo sapiens
Identifier: Q9UJ83
Protein name: 2-hydroxyacyl-CoA lyase 1

Regulation collected from pathway and interaction resources:
1. Binding partners, no direction known: HACL1 [HPRD, InnateDB, IntAct; PMID 16189514, 25416956]; ZMYND19 [HPRD, HuRI, IntAct, SPIKE; PMID 16189514, 25416956, 32296183, 17145710]

Intercellular roles and location: intracellular, transmembrane